ModelSEED biochemistry: reactions without an EC number (Primary Database) (part 47 of 108)

21104 reactions.

UDP-D-galactopyranose + 3-O-(beta-D-galactosyl-(1->4)-beta-D-xylosyl)-L-seryl-[protein] <=> UDP + H+ + 3-O-(beta-D-galactosyl-(1->3)-beta-D-galactosyl-(1->4)-beta-D-xylosyl)-L-seryl-[protein]
  11780, rxn48711; Rhea 11780, 11781, 11782, 11783; not balanced as written (CPDFORMERROR)
NAD + diphthamide-[translation elongation factor 2] <=> H+ + Nicotinamide + N-(ADP-D-ribosyl)diphthamide-[translation elongation factor 2]
  11820, rxn48712; Rhea 11820, 11821, 11822, 11823; not balanced as written (CPDFORMERROR)
H2O + a 3'-end 2',3'-cyclophospho-ribonucleotide-RNA <=> H+ + a 3'-end 2'-phospho-ribonucleotide-RNA
  11828, rxn48713; Rhea 11828, 11829, 11830, 11831; not balanced as written (CPDFORMERROR)
H2O + Acetylphosphate + (CH3)3N + trdox <=> Phosphate + H+ + BET + thioredoxin-dithiol
  11848, rxn48714; Rhea 11848, 11849, 11850, 11851; not balanced as written (CPDFORMERROR)
ATP + L-histidyl-[protein] <=> ADP + H+ + N(tele)-phospho-L-histidyl-[protein]
  11860, rxn48715; Rhea 11860, 11861, 11862, 11863; not balanced as written (CPDFORMERROR)
H2O + H+ + (CH3)3N + oxidized [electron-transfer flavoprotein] <=> Formaldehyde + (CH3)2NH + Reduced electron-transferring flavoprotein
  11864, rxn48716; Rhea 11864, 11865, 11866, 11867; not balanced as written (CPDFORMERROR)
O2 + 2 H+ + Corticosterone + 2 Reduced adrenodoxin <=> H2O + 18-Hydroxycorticosterone + 2 Oxidized adrenodoxin
  11872, rxn48717; Rhea 11872, 11873, 11874, 11875; not balanced as written (CPDFORMERROR)
H2O + NADP + an_aldehyde <=> NADPH + H+ + a carboxylate
  11888, rxn48718; Rhea 11888, 11889, 11890, 11891
LacCer + UDP-D-galactopyranose <=> UDP + H+ + Trihexosylceramide
  11924, rxn48719; Rhea 11924, 11925, 11926, 11927
3 H+ + 3 Malonyl-CoA + 4-coumaroyl-CoA => 4 CoA + 4 CO2 + Resveratrol
  11936, rxn48720; Rhea 11936, 11937, 11938, 11939
2 H2O + 1,3,4,6-Tetrachloro-1,4-cyclohexadiene <=> 2 H+ + 2 Cl- + 2,5-Dichloro-2,5-cyclohexadiene-1,4-diol
  11944, rxn48721; Rhea 11944, 11945, 11946, 11947
O2 + 2 H+ + Kynurenate + Donor-H2 <=> 7,8-Dihydro-7,8-dihydroxykynurenate + Sulfur-Acceptors
  11968, rxn48722; Rhea 11968, 11969, 11970, 11971; not balanced as written (CI:-2)
NADP + 2 gamma-Glutamylcysteine <=> NADPH + H+ + bis-gamma-glutamylcystine
  11980, rxn48723; dG'0 5.3 +/- 0.5 kcal/mol (eQuilibrator); Rhea 11980, 11981, 11982, 11983
O2 + 2 H+ + Progesterone + Donor-H2 <=> H2O + Testosterone acetate + Sulfur-Acceptors
  11984, rxn48724; Rhea 11984, 11985, 11986, 11987; not balanced as written (CI:-2)
S-Adenosyl-L-methionine + 1-acyl-2-(9Z)-enoyl-sn-glycero-3-phospholipid <=> S-Adenosyl-homocysteine + H+ + 1-acyl-2-(9-cyclopronane)-acyl-sn-glycero-3-phospholipid
  11988, rxn48725; Rhea 11988, 11989, 11990, 11991
ATP + [G-protein-coupled receptor] <=> ADP + H+ + [G-protein-coupled receptor]-phosphate
  12008, rxn48726; Rhea 12008, 12009, 12010, 12011; not balanced as written (CPDFORMERROR)
H2O + a 3-(acyloxy)acyl derivative of bacterial toxin <=> Carboxylic acid + 3-hydroxyacyl derivative of bacterial toxin
  12032, rxn48727; Rhea 12032, 12033, 12034, 12035
H2O + a triacylglycerol <=> Carboxylic acid + H+ + Diacylglycerides
  12044, rxn48728; Rhea 12044, 12045, 12046, 12047; not balanced as written (MI:C:-2/O:-2/R:1|CI:1)
Acetyl-CoA + 5 H+ + 6 Malonyl-CoA => H2O + 7 CoA + 6 CO2 + 3,6,7,9-tetrahydroxy-3-methyl-2,3-dihydro-1H-naphtho[2,1-b]pyran-1-one
  12060, rxn48729; Rhea 12060, 12061, 12062, 12063
H2O + (S)-2-Haloacid <=> H+ + (S)-2-Hydroxyacid + Sulfur-Acceptors
  12072, rxn48730; Rhea 12072, 12073, 12074, 12075, 22188, 22189; not balanced as written (CI:1)
Acetyl-CoA + H+ + Malonyl-acyl-carrierprotein- <=> CoA + CO2 + 3-oxobutanoyl-[ACP]
  12080, rxn48731; Rhea 12080, 12081, 12082, 12083; not balanced as written (CPDFORMERROR)
UDP-glucose + an N-acylsphing-4-enine <=> UDP + H+ + Glucocerebroside
  12088, rxn48732; Rhea 12088, 12089, 12090, 12091
H2 + Sulfur-Acceptors <=> 2 H+ + Donor-H2
  12116, rxn48733; Rhea 12116, 12117, 12118, 12119; not balanced as written (CI:2)
Shikimate + 4-coumaroyl-CoA <=> CoA + 4-Coumaroylshikimate
  12124, rxn48734; Rhea 12124, 12125, 12126, 12127
2 L-Glutamate + 2 oxidized [2Fe-2S]-[ferredoxin] <=> 2-Oxoglutarate + L-Glutamine + 2 H+ + 2 reduced [2Fe-2S]-[ferredoxin]
  12128, rxn48735; Rhea 12128, 12129, 12130, 12131; not balanced as written (CPDFORMERROR)
NADP + a 4,5-saturated-(2E)-enoyl-CoA <=> NADPH + H+ + trans,trans-2,3,4,5-Tetradehydroacyl-CoA
  12136, rxn48736; Rhea 12136, 12137, 12138, 12139
ATP + Deoxynucleoside <=> ADP + H+ + Deoxyribonucleotide
  12140, rxn48737; Rhea 12140, 12141, 12142, 12143
2-Oxoglutarate + H+ + (R)-N(6)-lipoyl-L-lysyl-[dihydrolipoyllysine-residue succinyltransferase] <=> CO2 + (R)-N(6)-(S(8)-succinyldihydrolipoyl)-L-lysyl-[dihydrolipoyllysine-residue succinyltransferase]
  12188, rxn48738; Rhea 12188, 12189, 12190, 12191; not balanced as written (CPDFORMERROR)
Phosphate + CPD-15709 => H2O + Acetylphosphate + D-Erythrose4-phosphate
  12196, rxn48739; dG'0 -12.6 +/- 0.6 kcal/mol (eQuilibrator); Rhea 12196, 12197, 12198, 12199
O2 + dihydromonacolin L acid + reduced [NADPH--hemoprotein reductase] <=> H2O + H+ + 3alpha-hydroxy-3,5-dihydromonacolin L acid + oxidized [NADPH--hemoprotein reductase]
  12204, rxn48740; Rhea 12204, 12205, 12206, 12207; not balanced as written (CPDFORMERROR)
H2O + NH3 + Acetylphosphate + trdox <=> Phosphate + Glycine + H+ + thioredoxin-dithiol
  12232, rxn48741; Rhea 12232, 12233, 12234, 12235; not balanced as written (CPDFORMERROR)
H+ + Isovaleryl-CoA + oxidized [electron-transfer flavoprotein] <=> Dimethylacryloyl-CoA + Reduced electron-transferring flavoprotein
  12276, rxn48742; Rhea 12276, 12277, 12278, 12279; not balanced as written (CPDFORMERROR)
H2O + an alpha-L-fucoside <=> Alcohol + L-Fucose
  12288, rxn48743; Rhea 12288, 12289, 12290, 12291
S-Adenosyl-L-methionine + 16S-rRNA-uracil1498 <=> H+ + 5-Methylthioadenosine + 3-[(3S)-3-amino-3-carboxypropyl]uridine(47) in tRNA(Phe)
  12300, rxn48744; Rhea 12300, 12301, 12302, 12303; not balanced as written (CPDFORMERROR)
NADH + O2 + FMNH2 + DBTO2 => H2O + NAD + FMN + 2'-Hydroxybiphenyl-2-sulfinate
  12312, rxn48745; MetaCyc RXN-20709; Rhea 12312, 12313, 12314, 12315
H2O + 1-Phosphatidyl-1D-myo-inositol 3-phosphate <=> Phosphate + L-1-phosphatidyl-inositols
  12316, rxn48746; Rhea 12316, 12317, 12318, 12319
Phosphate + [(1->3)-alpha-D-glucosyl](n) <=> beta-D-Glucose 1-phosphate + [(1->3)-alpha-D-glucosyl](n-1)
  12328, rxn48747; Rhea 12328, 12329, 12330, 12331; not balanced as written (CPDFORMERROR)
L-Leucyl-tRNA + N-terminal L-lysyl-[protein] <=> H+ + tRNA(Leu) + N-terminal L-leucyl-L-lysyl-[protein]
  12340, rxn48748; Rhea 12340, 12341, 12342, 12343; not balanced as written (CPDFORMERROR)
O2 + L-Gulonolactone => H2O2 + L-xylo-hex-3-ulonolactone
  12352, rxn48749; Rhea 12352, 12353, 12354, 12355
Tiglyl-CoA + 13-hydroxylupanine <=> CoA + 13-(2-methylcrotonoyloxy)lupanine
  12360, rxn48750; dG'0 0.2 +/- 0.6 kcal/mol (eQuilibrator); Rhea 12360, 12361, 12362, 12363
H+ + Reduced nicotinamide riboside + a_quinone <=> N-Ribosylnicotinamide + a quinol
  12364, rxn48751; Rhea 12364, 12365, 12366, 12367
2-Dehydro-D-gluconate + Sulfur-Acceptors <=> 2 H+ + 2,5-diketo-D-gluconate + Donor-H2
  12368, rxn48752; Rhea 12368, 12369, 12370, 12371; not balanced as written (CI:2)
H2O + 2-(5-oxo-2,5-dihydrofuran-2-ylidene)acetate <=> H+ + 4-oxohex-2-enedioate
  12372, rxn48753; Rhea 12372, 12373, 12374, 12375
O2 + Formononetin + reduced [NADPH--hemoprotein reductase] <=> H2O + H+ + 2'-Hydroformononetin + oxidized [NADPH--hemoprotein reductase]
  12388, rxn48754; Rhea 12388, 12389, 12390, 12391; not balanced as written (CPDFORMERROR)
H2O + 2 NADP + dTDP-D-galactose <=> 2 NADPH + 3 H+ + dTDP-D-galacturonate
  12396, rxn48755; dG'0 -2.4 +/- 0.6 kcal/mol (eQuilibrator); Rhea 12396, 12397, 12398, 12399
UDPMurAc(oyl-L-Ala-D-gamma-Glu-L-Lys-D-Ala-D-Ala) + L-Alanyl-tRNA <=> H+ + tRNA(Ala) + UDP-N-acetyl-alpha-D-muramoyl-L-alanyl-gamma-D-glutamyl-N(6)-(L-alanyl)-L-lysyl-D-alanyl-D-alanine
  12432, rxn48756; Rhea 12432, 12433, 12434, 12435; not balanced as written (MI:C:-5/H:-11/N:5/O:-13/P:-2/R:-2|CI:2)
H2O + Avenacoside A <=> D-Glucose + 26-desgluco-avenacoside A
  12468, rxn48757; dG'0 -1.7 +/- 0.4 kcal/mol (eQuilibrator); Rhea 12468, 12469, 12470, 12471
H2O + a ribonucleoside 5'-phosphate <=> Phosphate + Nucleoside
  12484, rxn48758; Rhea 12484, 12485, 12486, 12487
NADP + (3R)-1,4-thiomorpholine-3-carboxylate <=> NADPH + 2 H+ + 3,4-Dehydrothiomorpholine-3-carboxylate
  12500, rxn48759; Rhea 12500, 12501, 12502, 12503
NAD + (3R)-1,4-thiomorpholine-3-carboxylate <=> NADH + 2 H+ + 3,4-Dehydrothiomorpholine-3-carboxylate
  12504, rxn48760; Rhea 12504, 12505, 12506, 12507
UDPglucuronate + N-acetyl-beta-D-glucosaminyl-(1->4)-[hyaluronan](n) <=> UDP + H+ + [hyaluronan](n+1)
  12528, rxn48761; Rhea 12528, 12529, 12530, 12531; not balanced as written (CPDFORMERROR)
2 H2O + 2 ATP + 2 L-Glutamine + hydrogenobyrinate <=> 2 ADP + 2 Phosphate + 2 L-Glutamate + 2 H+ + hydrogenobyrinate a,c-diamide
  12544, rxn48762; Rhea 12544, 12545, 12546, 12547; not balanced as written (MI:-:4/H:-1|CI:-1)
UDP-glucose + (5R)-5-O-(beta-D-galactosyl)-5-hydroxy-L-lysyl-[collagen] <=> UDP + H+ + (5R)-5-O-[alpha-D-glucosyl-(1->2)-beta-D-galactosyl]-5-hydroxy-L-lysyl-[collagen]
  12576, rxn48763; Rhea 12576, 12577, 12578, 12579; not balanced as written (CPDFORMERROR)
GM3 + UDP-GalNAc <=> UDP + H+ + GM2
  12588, rxn48764; Rhea 12588, 12589, 12590, 12591
Glycerol-3-phosphate + a CDP-1,2-diacyl-sn-glycerol <=> CMP + H+ + Phosphatidylglycerophosphate
  12593, rxn48765; Rhea 12593, 12594, 12595, 12596
Acetyl-CoA + Phosphinothricin <=> CoA + H+ + N-acetylphosphinothricin
  12597, rxn48766; Rhea 12597, 12598, 12599, 12600
O2 + 2-Oxoglutarate + Daturine => CO2 + Succinate + (6S)-6-hydroxyhyoscyamine
  12629, rxn48767; Rhea 12629, 12630, 12631, 12632
UDP-D-galactopyranose + (5R)-5-hydroxy-L-lysyl-[collagen] <=> UDP + H+ + (5R)-5-O-(beta-D-galactosyl)-5-hydroxy-L-lysyl-[collagen]
  12637, rxn48768; Rhea 12637, 12638, 12639, 12640; not balanced as written (CPDFORMERROR)
CoA + Indolepyruvate + 2 oxidized [2Fe-2S]-[ferredoxin] <=> CO2 + H+ + S-2-(Indol-3-yl)acetyl-CoA + 2 reduced [2Fe-2S]-[ferredoxin]
  12645, rxn48769; Rhea 12645, 12646, 12647, 12648; not balanced as written (CPDFORMERROR)
a (2S)-2-methylacyl-CoA <=> a (2R)-2-methylacyl-CoA
  12657, rxn48770; Rhea 12657, 12658, 12659, 12660
Acetyl-CoA + 2-Deoxystreptamine antibiotic <=> CoA + H+ + an N(3')-acetyl-2-deoxystreptamine antibiotic
  12665, rxn48771; Rhea 12665, 12666, 12667, 12668
H2O + O-phospho-L-seryl-[pyruvate dehydrogenase E1 alpha subunit] <=> Phosphate + L-seryl-[pyruvate dehydrogenase E1 alpha subunit]
  12669, rxn48772; Rhea 12669, 12670, 12671, 12672; not balanced as written (CPDFORMERROR)
Amide <=> H2O + R-CN
  12673, rxn48773; Rhea 12673, 12674, 12675, 12676
2 O2 + Latia luciferin + Donor-H2 <=> H2O + CO2 + Formate + H+ + Oxidized Latia luciferin + 2 Sulfur-Acceptors
  12677, rxn48774; Rhea 12677, 12678, 12679, 12680; not balanced as written (MI:H:2/R:1)
H2O + Deoxynucleoside triphosphate + trdox <=> NTP + thioredoxin-dithiol
  12701, rxn48775; Rhea 12701, 12702, 12703, 12704; not balanced as written (CPDFORMERROR)
ATP + L-1-phosphatidyl-inositols <=> ADP + H+ + 1-Phosphatidyl-1D-myo-inositol 3-phosphate
  12709, rxn48776; Rhea 12709, 12710, 12711, 12712
ATP + a nucleoside 5'-phosphate <=> AMP + 5'-Phosphonucleoside 3'-diphosphate
  12713, rxn48777; Rhea 12713, 12714, 12715, 12716
5-Aminopentanoate + [PrdC protein]-Se-L-selenocysteinyl-S-L-cysteine <=> D-Proline + [PrdC protein]-L-selenocysteine/L-cysteine
  12737, rxn48778; Rhea 12737, 12738, 12739, 12740; not balanced as written (CPDFORMERROR)
H2O + Gamma-lactones <=> H+ + a 4-hydroxyacid
  12745, rxn48779; Rhea 12745, 12746, 12747, 12748
NADPH + H+ + zeatin => NADP + dihydrozeatin
  12757, rxn48780; dG'0 -14.7 +/- 0.5 kcal/mol (eQuilibrator); Rhea 12757, 12758, 12759, 12760
CoA + Pyruvate + 2 oxidized [2Fe-2S]-[ferredoxin] <=> CO2 + Acetyl-CoA + H+ + 2 reduced [2Fe-2S]-[ferredoxin]
  12765, rxn48781; Rhea 12765, 12766, 12767, 12768; not balanced as written (CPDFORMERROR)
GLCN + Sulfur-Acceptors <=> 2 H+ + 2-Dehydro-D-gluconate + Donor-H2
  12769, rxn48782; Rhea 12769, 12770, 12771, 12772; not balanced as written (CI:2)
O2 + Pterin <=> Isoxanthopterin + chemical entity
  12777, rxn48783; Rhea 12777, 12778, 12779, 12780; not balanced as written (CPDFORMERROR)
NAD + an alditol <=> NADH + H+ + an aldose
  12785, rxn48784; Rhea 12785, 12786, 12787, 12788; not balanced as written (CPDFORMERROR)
NADP + an alditol <=> NADPH + H+ + an aldose
  12789, rxn48785; Rhea 12789, 12790, 12791, 12792; not balanced as written (CPDFORMERROR)
O2 + 2-Oxoglutarate + (6S)-6-hydroxyhyoscyamine => H2O + CO2 + Succinate + H+ + Scopolamine
  12797, rxn48786; Rhea 12797, 12798, 12799, 12800
ATP + L-seryl-[tau protein] <=> ADP + H+ + O-phospho-L-seryl-[tau protein]
  12801, rxn48787; Rhea 12801, 12802, 12803, 12804; not balanced as written (CPDFORMERROR)
H2O + Methanamine + Acetylphosphate + trdox <=> Phosphate + H+ + Sarcosine + thioredoxin-dithiol
  12825, rxn48788; Rhea 12825, 12826, 12827, 12828; not balanced as written (CPDFORMERROR)
H2O + H+ + an N-acyl-D-glutamate <=> D-Glutamate + a carboxylate
  12833, rxn48789; Rhea 12833, 12834, 12835, 12836
H2O + [L-4-(L-arginin-2-N-yl)aspartate](n) <=> L-Asp(4-L-Arg) + [L-4-(L-arginin-2-N-yl)aspartate](n-1)
  12845, rxn48790; Rhea 12845, 12846, 12847, 12848; not balanced as written (CPDFORMERROR)
H2O + O-phospho-L-seryl-[myosin light chain] <=> Phosphate + L-seryl-[myosin light chain]
  12849, rxn48791; Rhea 12849, 12850, 12851, 12852; not balanced as written (CPDFORMERROR)
GDP-mannose + queuosine(34) in tRNA(Asp) <=> GDP + H+ + O-4''-alpha-D-mannosylqueuosine(34) in tRNA(Asp)
  12885, rxn48792; Rhea 12885, 12886, 12887, 12888; not balanced as written (CPDFORMERROR)
O2 + (-)-ABA + reduced [NADPH--hemoprotein reductase] <=> H2O + H+ + 8'-Hydroxyabscisate + oxidized [NADPH--hemoprotein reductase]
  12897, rxn48793; Rhea 12897, 12898, 12899, 12900; not balanced as written (CPDFORMERROR)
2 H+ + Nitrate + 2 Fe(II)-[cytochrome] <=> H2O + Nitrite + 2 Fe(III)-[cytochrome]
  12909, rxn48794; Rhea 12909, 12910, 12911, 12912; not balanced as written (CPDFORMERROR)
D-Erythrose4-phosphate + L-lysyl-[protein] <=> H2O + N(6)-(4-O-phospho-D-erythrulosyl)-L-lysyl-[protein]
  12925, rxn48795; Rhea 12925, 12926, 12927, 12928; not balanced as written (CPDFORMERROR)
a 1-acyl-sn-glycero-3-phosphocholine + an acyl-CoA <=> CoA + a 1,2-diacyl-sn-glycero-3-phosphocholine
  12937, rxn48796; Rhea 12937, 12938, 12939, 12940
UDP-N-acetylglucosamine + N(4)-{beta-D-GlcNAc-(1->2)-alpha-D-Man-(1->3)-[alpha-D-Man-(1->6)]-beta-D-Man-(1->4)-beta-D-GlcNAc-(1->4)-beta-D-GlcNAc}-L-asparaginyl-[protein] <=> UDP + H+ + N(4)-{beta-D-GlcNAc-(1->2)-alpha-D-Man-(1->3)-[beta-D-GlcNAc-(1->2)-alpha-D-Man-(1->6)]-beta-D-Man-(1->4)-beta-D-GlcNAc-(1->4)-beta-D-GlcNAc}-L-asparaginyl-[protein]
  12941, rxn48797; Rhea 12941, 12942, 12943, 12944; not balanced as written (CPDFORMERROR)
ATP + L-seryl-[Goodpasture antigen-binding protein] <=> ADP + H+ + O-phospho-L-seryl-[Goodpasture antigen-binding protein]
  12953, rxn48798; Rhea 12953, 12954, 12955, 12956; not balanced as written (CPDFORMERROR)
GDP-beta-L-fucose + N(4)-{beta-D-GlcNAc-(1->2)-alpha-D-Man-(1->3)-[beta-D-GlcNAc-(1->2)-alpha-D-Man-(1->6)]-beta-D-Man-(1->4)-beta-D-GlcNAc-(1->4)-beta-D-GlcNAc}-L-asparaginyl-[protein] <=> GDP + H+ + N(4)-{beta-D-GlcNAc-(1->2)-alpha-D-Man-(1->3)-[beta-D-GlcNAc-(1->2)-alpha-D-Man-(1->6)]-beta-D-Man-(1->4)-beta-D-GlcNAcl-(1->4)-[alpha-L-Fuc-(1->6)]-beta-D-GlcNAc}-L-asparaginyl-[protein]
  12985, rxn48799; Rhea 12985, 12986, 12987, 12988; not balanced as written (CPDFORMERROR)
H+ + Cyclohex-1-ene-1-carboxyl-CoA + oxidized [electron-transfer flavoprotein] <=> Cyclohexa-1,5-dienecarbonyl-CoA + Reduced electron-transferring flavoprotein
  12993, rxn48800; Rhea 12993, 12994, 12995, 12996; not balanced as written (CPDFORMERROR)
beta-D-Galactosyl-1,4-N-acetyl-D-glucosaminyl-glycoprotein + UDP-D-galactopyranose <=> UDP + H+ + alpha-D-Galactosyl-1,3-beta-D-galactosyl-1,4-N-acetyl-D- glucosaminyl-R
  13013, rxn48801; Rhea 13013, 13014, 13015, 13016
Dimethylacryloyl-CoA + N(6)-carboxybiotinyl-L-lysyl-[protein] <=> 3-Methylglutaconyl-CoA + N(6)-biotinyl-L-lysyl-[protein]
  13025, rxn48802; Rhea 13025, 13026, 13027, 13028; not balanced as written (CPDFORMERROR)
aldehydo-D-galactose 6-phosphate <=> keto-D-tagatose 6-phosphate
  13033, rxn48803; dG'0 -0.5 +/- 0.1 kcal/mol (eQuilibrator); Rhea 13033, 13034, 13035, 13036
O2 + ent-Kaurene + reduced [NADPH--hemoprotein reductase] <=> H2O + H+ + ent-kaur-16-en-19-ol + oxidized [NADPH--hemoprotein reductase]
  13045, rxn48804; Rhea 13045, 13046, 13047, 13048; not balanced as written (CPDFORMERROR)
Acyl phosphate + D-hexose <=> H+ + D-Hexose phosphate + a carboxylate
  13077, rxn48805; Rhea 13077, 13078, 13079, 13080; not balanced as written (CPDFORMERROR)
2 H2O + NH3 + 6 Fe(III)-[cytochrome c] <=> 8 H+ + Nitrite + 6 Fe(II)-[cytochrome c]
  13089, rxn48806; Rhea 13089, 13090, 13091, 13092; not balanced as written (CPDFORMERROR)
UDP-D-galactopyranose + an N-acylsphing-4-enine <=> UDP + H+ + Cerebroside
  13093, rxn48807; Rhea 13093, 13094, 13095, 13096
a (3R)-hydroxyacyl-[ACP] <=> H2O + a (2E)-enoyl-[ACP]
  13097, rxn48808; Rhea 13097, 13098, 13099, 13100; not balanced as written (CPDFORMERROR)
H2O + Urocanate => 4-imidazolone-5-propanoate
  13101, rxn48809; Rhea 13101, 13102, 13103, 13104
CTP + di-trans,poly-cis-dolichol <=> H+ + CDP + Dolichyl phosphate
  13133, rxn48810; Rhea 13133, 13134, 13135, 13136; not balanced as written (CPDFORMERROR)
S-Adenosyl-L-methionine + Cycloartenol <=> S-Adenosyl-homocysteine + H+ + cyclolaudenol
  13137, rxn48811; MetaCyc 2.1.1.142-RXN; Rhea 13137, 13138, 13139, 13140
NADPH + Sulfur-Acceptors <=> NADP + H+ + Donor-H2
  13149, rxn48812; Rhea 13149, 13150, 13151, 13152; not balanced as written (CI:2)
NADH + 2 H+ + Dihydroxyfumarate => NAD + CO2 + Glycerate
  13153, rxn48813; Rhea 13153, 13154, 13155, 13156
NADPH + 2 H+ + Dihydroxyfumarate => NADP + CO2 + Glycerate
  13157, rxn48814; Rhea 13157, 13158, 13159, 13160
2 H2O + a 1,2-diacyl-3-O-(beta-D-galactosyl)-sn-glycerol <=> 2 Carboxylic acid + Galactosylglycerol
  13189, rxn48815; Rhea 13189, 13190, 13191, 13192
UTP + Phosphate monoester <=> PPi + UDP-sugar
  13205, rxn48816; Rhea 13205, 13206, 13207, 13208
3 H2O + Trithionate + Sulfur-Acceptors <=> 3 H+ + 3 Sulfite + Donor-H2
  13209, rxn48817; Rhea 13209, 13210, 13211, 13212; not balanced as written (CI:2)
NAD + Mevalonic acid <=> NADH + H+ + mevaldate
  13221, rxn48818; dG'0 6.9 +/- 0.3 kcal/mol (eQuilibrator); Rhea 13221, 13222, 13223, 13224
2-Methylbutyryl-CoA + Sulfur-Acceptors <=> 2 H+ + Donor-H2 + 2-methylbut-2-enoyl-CoA
  13261, rxn48819; Rhea 13261, 13262, 13263, 13264; not balanced as written (CI:2)
H2O + Glucocerebroside <=> D-Glucose + an N-acylsphing-4-enine
  13269, rxn48820; Rhea 13269, 13270, 13271, 13272
3-phosphoadenylylsulfate + alpha-D-Glucosyl-1,6-alpha-D-glucosyl-1,6-alpha-D-glucosyl-1,3-1-O- alkyl-2-O-acylglycerol <=> Adenosine 3-5-bisphosphate + H+ + 6-sulfo-alpha-D-glucosyl-(1->6)-alpha-D-glucosyl-(1->6)-alpha-D-glucosyl-(1->3)-1-alkyl-2-acylglycerol
  13273, rxn48821; Rhea 13273, 13274, 13275, 13276
ATP + L-Aspartate + [L-4-(L-arginin-2-N-yl)aspartate](n) <=> ADP + Phosphate + H+ + [L-4-(L-arginin-2-N-yl)aspartate](n)-L-aspartate
  13277, rxn48822; Rhea 13277, 13278, 13279, 13280; not balanced as written (CPDFORMERROR)
UDP-N-acetylglucosamine + Dolichyl phosphate <=> UMP + N-acetyl-alpha-D-glucosaminyl-diphosphodolichol
  13289, rxn48823; Rhea 13289, 13290, 13291, 13292; not balanced as written (CPDFORMERROR)
Sterols + a 1,2-diacyl-sn-glycerol <=> Steryl-Esters + 1-Acyl-sn-glycerols
  13301, rxn48824; Rhea 13301, 13302, 13303, 13304
3-Oxosteroids + Sulfur-Acceptors <=> 2 H+ + 3-Oxo-Delta-1-Steroids + Donor-H2
  13329, rxn48825; Rhea 13329, 13330, 13331, 13332; not balanced as written (CI:2)
2 S-Adenosyl-L-methionine + Reduced flavodoxin + a menaquinone <=> S-Adenosyl-homocysteine + L-Methionine + 3 H+ + 5'-Deoxyadenosine + Oxidized flavodoxin + an 8-methylmenaquinone
  13341, rxn48826; Rhea 13341, 13342, 13343, 13344; not balanced as written (CPDFORMERROR)
Farnesyldiphosphate + L-cysteinyl-[protein] <=> PPi + S-(2E,6E)-farnesyl-L-cysteinyl-[protein]
  13345, rxn48827; Rhea 13345, 13346, 13347, 13348; not balanced as written (CPDFORMERROR)
CDP-ribitol + 4-O-[di(2R)-glycerylphospho]-N-acetyl-beta-D-mannosaminyl-(1->4)-N-acetyl-alpha-D-glucosaminyl di-trans,octa-cis-undecaprenyl diphosphate <=> CMP + H+ + 4-O-[(D-ribitylphospho)(n)-di{(2R)-glycerylphospho}]-N-acetyl-beta-D-mannosaminyl-(1->4)-N-acetyl-alpha-D-glucosaminyl di-trans,octa-cis-undecaprenyl diphosphate
  13353, rxn48828; Rhea 13353, 13354, 13355, 13356; not balanced as written (CPDFORMERROR)
H2O + 3-(3,4-Dihydroxypyridin-1-yl)-L-alanine <=> L-Serine + 3,4-Dihydroxypyridine
  13373, rxn48829; dG'0 -1.0 +/- 0.5 kcal/mol (eQuilibrator); Rhea 13373, 13374, 13375, 13376
Acetate + H+ + an acyl-CoA <=> Acetyl-CoA + a carboxylate
  13381, rxn48830; Rhea 13381, 13382, 13383, 13384
2 H+ + Glutaryl-CoA + oxidized [electron-transfer flavoprotein] <=> CO2 + Crotonyl-CoA + Reduced electron-transferring flavoprotein
  13389, rxn48831; Rhea 13389, 13390, 13391, 13392; not balanced as written (CPDFORMERROR)
Agmatine + 4-coumaroyl-CoA <=> CoA + H+ + N-(4-guanidinobutyl)-4-hydroxycinnamamide
  13405, rxn48832; dG'0 -6.3 +/- 0.5 kcal/mol (eQuilibrator); Rhea 13405, 13406, 13407, 13408
H2O + Phosphoenolpyruvate + an N-acyl-D-mannosamine 6-phosphate <=> Phosphate + N-Acylneuraminate 9-phosphate
  13421, rxn48833; Rhea 13421, 13422, 13423, 13424
H2O + a pyrimidine ribonucleoside 5'-phosphate <=> ribose-5-phosphate + a pyrimidine nucleobase
  13425, rxn48834; Rhea 13425, 13426, 13427, 13428
H+ + 3-Methyl-2-oxobutanoate + (R)-N(6)-lipoyl-L-lysyl-[dihydrolipoyllysine-residue (2-methylpropanoyl)transferase] <=> CO2 + (R)-N(6)-(S(8)-2-methylpropanoyldihydrolipoyl)-L-lysyl-[dihydrolipoyllysine-residue (2-methylpropanoyl)transferase]
  13457, rxn48835; Rhea 13457, 13458, 13459, 13460; not balanced as written (CPDFORMERROR)
NADPH + O2 + 2 H+ + 3,6,7,9-tetrahydroxy-3-methyl-2,3-dihydro-1H-naphtho[2,1-b]pyran-1-one => 2 H2O + NADP + 2,3,4,7,9-pentahydroxy-6-methyl-1H-phenalen-1-one
  13461, rxn48836; Rhea 13461, 13462, 13463, 13464
H2O + Thymine + Sulfur-Acceptors <=> 2 H+ + 5-Methylbarbiturate + Donor-H2
  13469, rxn48837; Rhea 13469, 13470, 13471, 13472; not balanced as written (CI:2)
ATP + H2CO3 + N(6)-biotinyl-L-lysyl-[protein] <=> ADP + Phosphate + H+ + N(6)-carboxybiotinyl-L-lysyl-[protein]
  13501, rxn48838; Rhea 13501, 13502, 13503, 13504; not balanced as written (CPDFORMERROR)
D-Lactate + 2 Fe(III)-[cytochrome c] <=> Pyruvate + 2 H+ + 2 Fe(II)-[cytochrome c]
  13521, rxn48839; Rhea 13521, 13522, 13523, 13524; not balanced as written (CPDFORMERROR)
O2 + 2 H+ + D-Camphor + 2 reduced [2Fe-2S]-[putidaredoxin] <=> H2O + (+)-exo-5-Hydroxycamphor + 2 oxidized [2Fe-2S]-[putidaredoxin]
  13525, rxn48840; Rhea 13525, 13526, 13527, 13528; not balanced as written (CPDFORMERROR)
O2 + (E,E)-geranyllinalool + reduced [NADPH--hemoprotein reductase] <=> 2 H2O + H+ + 4,8,12-trimethyl-1,3,7,11-tridecatetraene + 1-buten-3-one + oxidized [NADPH--hemoprotein reductase]
  13545, rxn48841; Rhea 13545, 13546, 13547, 13548; not balanced as written (CPDFORMERROR)
CDPglycerol + 4-O-[(2R)-glycerylphospho]-N-acetyl-beta-D-mannosaminyl-(1->4)-N-acetyl-alpha-D-glucosaminyl di-trans,octa-cis-undecaprenyl diphosphate <=> CMP + H+ + 4-O-{[(2R)-1-glycerylphospho](n)-(2R)-1-glycerylphospho}-N-acetyl-beta-D-mannosaminyl-(1->4)-N-acetyl-alpha-D-glucosaminyl undecaprenyl diphosphate
  13565, rxn48842; Rhea 13565, 13566, 13567, 13568; not balanced as written (CPDFORMERROR)
GM3 + UDP-GalNAc <=> UDP + H+ + beta-D-GalNAc-(1->4)-alpha-Neu5Ac-(2->3)-beta-D-Gal-(1->4)-beta-D-Glc-(1<->1)-Cer
  13569, rxn48843; Rhea 13569, 13570, 13571, 13572
UDP-N-acetylglucosamine + N(4)-[alpha-D-mannosyl-(1->2)-alpha-D-mannosyl-(glycan)]-L-asparaginyl-[protein] <=> H+ + UMP + N(4)-[6-(N-acetyl-alpha-D-glucosaminyl-1-phospho)-alpha-D-mannosyl-(1->2)-alpha-D-mannosyl-(glycan)]-L-asparaginyl-[protein]
  13581, rxn48844; Rhea 13581, 13582, 13583, 13584; not balanced as written (CPDFORMERROR)
NAD + 4-hydroxy-L-proline <=> NADH + 2 H+ + 4-Oxoproline
  13601, rxn48845; Rhea 13601, 13602, 13603, 13604
O2 + 2 L-Ascorbate + 2 H+ => 2 H2O + 2 L-dehydroascorbate
  13605, rxn48846; Rhea 13605, 13606, 13607, 13608
Amylose <=> 1-[(1->4)-alpha-D-glucosyl](n-1)-alpha-D-glucose
  13621, rxn48847; Rhea 13621, 13622, 13623, 13624; not balanced as written (CPDFORMERROR)
H2O + N6-Dimethylallyladenine + Sulfur-Acceptors <=> 2 H+ + Adenine + 3-Methylbut-2-enal + Donor-H2
  13625, rxn48848; Rhea 13625, 13626, 13627, 13628; not balanced as written (CI:2)
Sucrose + [6)-beta-D-fructofuranosyl-(2->](n) alpha-D-glucopyranoside <=> D-Glucose + [6)-beta-D-fructofuranosyl-(2->](n+1) alpha-D-glucopyranoside
  13653, rxn48849; Rhea 13653, 13654, 13655, 13656; not balanced as written (CPDFORMERROR)
H2O + acetyl-[citrate lyase ACP] <=> Acetate + H+ + holo-[citrate lyase ACP]
  13657, rxn48850; Rhea 13657, 13658, 13659, 13660; not balanced as written (CPDFORMERROR)
UTP + [protein-PII]-L-tyrosine <=> PPi + [protein-PII]-uridylyl-L-tyrosine
  13673, rxn48851; Rhea 13673, 13674, 13675, 13676; not balanced as written (CPDFORMERROR)
S-Adenosyl-L-methionine + a 2'-deoxycytidine in DNA <=> S-Adenosyl-homocysteine + H+ + a 5-methyl-2'-deoxycytidine in DNA
  13681, rxn48852; Rhea 13681, 13682, 13683, 13684; not balanced as written (CPDFORMERROR)
PPi + Glycerol <=> Phosphate + H+ + Glycerol-1-phosphate
  13689, rxn48853; dG'0 0.6 +/- 0.6 kcal/mol (eQuilibrator); Rhea 13689, 13690, 13691, 13692
Succinate + a ubiquinone <=> Fumarate + a ubiquinol
  13713, rxn48854; Rhea 13713, 13714, 13715, 13716; not balanced as written (CPDFORMERROR)
NAD + Long-chain aldehyde <=> NADH + H+ + an alk-2-enal
  13733, rxn48855; Rhea 13733, 13734, 13735, 13736
NADP + Long-chain aldehyde <=> NADPH + H+ + an alk-2-enal
  13737, rxn48856; Rhea 13737, 13738, 13739, 13740
O2 + (S)-Cheilanthifoline + reduced [NADPH--hemoprotein reductase] <=> 2 H2O + H+ + Stylopine + oxidized [NADPH--hemoprotein reductase]
  13773, rxn48857; Rhea 13773, 13774, 13775, 13776; not balanced as written (CPDFORMERROR)
H2O + O2 + L-Amino acid <=> NH3 + H2O2 + a 2-oxocarboxylate
  13781, rxn48858; Rhea 13781, 13782, 13783, 13784
2 GDP-mannose + [alpha-D-Man-(1->3)-alpha-D-Man-(1->3)-alpha-D-Man-(1->2)-alpha-D-Man-(1->2)](n)-alpha-D-Man-(1->3)-alpha-D-Man-(1->3)-alpha-D-Man-(1->3)-alpha-D-GlcNAc-di-trans,octa-cis-undecaprenyl diphosphate <=> 2 GDP + 2 H+ + alpha-D-Man-(1->2)-alpha-D-Man-(1->2)-[alpha-D-Man-(1->3)-alpha-D-Man-(1->3)-alpha-D-Man-(1->2)-alpha-D-Man-(1->2)](n)-alpha-D-Man-(1->3)-alpha-D-Man-(1->3)-alpha-D-Man-(1->3)-alpha-D-GlcNAc-di-trans,octa-cis-undecaprenyl diphosphate
  13789, rxn48859; Rhea 13789, 13790, 13791, 13792; not balanced as written (CPDFORMERROR)
H2O + Dolichyl phosphate <=> Phosphate + di-trans,poly-cis-dolichol
  13797, rxn48860; Rhea 13797, 13798, 13799, 13800; not balanced as written (CPDFORMERROR)
3-Oxo-5-Alpha-Steroids + Sulfur-Acceptors <=> 2 H+ + 3-Oxo-Delta-4-Steroids + Donor-H2
  13805, rxn48861; Rhea 13805, 13806, 13807, 13808; not balanced as written (CI:2)
H2O + Vitamin K1 + Protein disulfide <=> Vitamin K1 oxide + Protein dithiol
  13817, rxn48862; Rhea 13817, 13818, 13819, 13820
O2 + 2-Oxoglutarate + Glutarate => CO2 + Succinate + (S)-2-Hydroxyglutarate
  13821, rxn48863; Rhea 13821, 13822, 13823, 13824
NAD + H+ + Fe(II)2-[transferrin] <=> NADH + Fe(III)2-[transferrin]
  13841, rxn48864; Rhea 13841, 13842, 13843, 13844; not balanced as written (CPDFORMERROR)
GDP-mannose + Chitobiosyldiphosphodolichol <=> GDP + H+ + beta-D-Man-(1->4)-beta-D-GlcNAc-(1->4)-alpha-D-GlcNAc-diphosphodolichol
  13865, rxn48865; Rhea 13865, 13866, 13867, 13868; not balanced as written (CPDFORMERROR)
Ornithine + a 2-oxocarboxylate <=> L-Glutamate5-semialdehyde + L-Amino acid
  13877, rxn48866; Rhea 13877, 13878, 13879, 13880
H2O + a_quinone + an_aldehyde <=> a quinol + a carboxylate
  13881, rxn48867; Rhea 13881, 13882, 13883, 13884
2 O2 + 4 H+ + Kaurenic acid + 4 reduced [2Fe-2S]-[ferredoxin] <=> 3 H2O + Gibberellin A12 aldehyde + 4 oxidized [2Fe-2S]-[ferredoxin]
  13921, rxn48868; Rhea 13921, 13922, 13923, 13924; not balanced as written (CPDFORMERROR)
UDP-N-acetylglucosamine + (3R)-hydroxytetradecanoyl-[ACP] <=> UDP-3-O-(beta-hydroxymyristoyl)-N-acetylglucosamine + ACP
  13925, rxn48869; Rhea 13925, 13926, 13927, 13928; not balanced as written (CPDFORMERROR)
H2O + a D-aminoacyl-tRNA <=> H+ + D-Amino acid + a tRNA
  13953, rxn48870; Rhea 13953, 13954, 13955, 13956; not balanced as written (CPDFORMERROR)
H2O + ATP + Mg + Protoporphyrin <=> ADP + Phosphate + 3 H+ + Mg-protoporphyrin IX
  13961, rxn48871; Rhea 13961, 13962, 13963, 13964
GTP + a 3'-end 3'-phospho-ribonucleotide-RNA <=> PPi + GMP + a 3'-end 2',3'-cyclophospho-ribonucleotide-RNA
  13969, rxn48872; Rhea 13969, 13970, 13971, 13972; not balanced as written (CPDFORMERROR)
O2 + 2 H+ + Ecdysone + Donor-H2 <=> H2O + 20-Hydroxyecdysone + Sulfur-Acceptors
  14021, rxn48874; Rhea 14021, 14022, 14023, 14024; not balanced as written (CI:-2)
H2O + sepiapterin => NH3 + Xanthopterin-B2
  14025, rxn48875; Rhea 14025, 14026, 14027, 14028
H2O + Selenite + Sulfur-Acceptors <=> 2 H+ + Selenate + Donor-H2
  14029, rxn48876; Rhea 14029, 14030, 14031, 14032; not balanced as written (CI:2)
H2O + (R)-vicianin <=> Vicianose + MANDELONITRILE
  14041, rxn48877; dG'0 -2.6 +/- 0.4 kcal/mol (eQuilibrator); Rhea 14041, 14042, 14043, 14044
O2 + Taxa-4,11-diene + reduced [NADPH--hemoprotein reductase] <=> H2O + H+ + Taxa-4(20),11(12)-dien-5alpha-ol + oxidized [NADPH--hemoprotein reductase]
  14049, rxn48878; Rhea 14049, 14050, 14051, 14052; not balanced as written (CPDFORMERROR)
a glycerophospholipid + a 1,2-diacyl-sn-glycerol <=> a monoacylglycerophospholipid + a triacyl-sn-glycerol
  14057, rxn48879; Rhea 14057, 14058, 14059, 14060; not balanced as written (MI:C:-1/H:-1/O:-1/R:1)
Geranyldiphosphate + 5-methylaminomethyl-2-thiouridine(34) in tRNA <=> PPi + 5-methylaminomethyl-S-(2E)-geranyl-thiouridine(34) in tRNA
  14085, rxn48880; Rhea 14085, 14086, 14087, 14088; not balanced as written (CPDFORMERROR)
O2 + Donor-H2 + [eIF5A protein]-deoxyhypusine <=> H2O + Sulfur-Acceptors + [eIF5A protein]-hypusine
  14101, rxn48881; Rhea 14101, 14102, 14103, 14104; not balanced as written (CPDFORMERROR)
NADH + 2 H+ + 3,4-Dihydro-2H-Pyrrole-2-carboxylate => NAD + L-Proline
  14105, rxn48882; Rhea 14105, 14106, 14107, 14108
NADPH + 2 H+ + 3,4-Dihydro-2H-Pyrrole-2-carboxylate => NADP + L-Proline
  14109, rxn48883; dG'0 -6.0 +/- 0.0 kcal/mol (openTECR); Rhea 14109, 14110, 14111, 14112
H2O + a 3'end (2'-deoxyribonucleotide 3'-phosphate)-DNA <=> Phosphate + a 3'-end 2'-deoxyribonucleotide-DNA
  14113, rxn48884; Rhea 14113, 14114, 14115, 14116; not balanced as written (CPDFORMERROR)
H2O => alpha-D-galacturonate
  14117, rxn48885; Rhea 14117, 14118, 14119, 14120; not balanced as written (MI:C:6/H:7/O:6|CI:-1)
O2 + Tabersonine + reduced [NADPH--hemoprotein reductase] <=> H2O + H+ + 16-Hydroxytabersonine + oxidized [NADPH--hemoprotein reductase]
  14133, rxn48886; Rhea 14133, 14134, 14135, 14136; not balanced as written (CPDFORMERROR)
UDP-N-acetylglucosamine + 17alpha-estradiol 3-O-(beta-D-glucuronate) <=> UDP + H+ + 17alpha-(N-acetyl-alpha-D-glucosaminyl)estradiol 3-glucosiduronate
  14153, rxn48887; Rhea 14153, 14154, 14155, 14156
O2 + 2-Oxoglutarate + N6,N6,N6-Trimethyl-L-lysine => CO2 + Succinate + (3S)-3-hydroxy-N(6),N(6),N(6)-trimethyl-L-lysine
  14181, rxn48888; Rhea 14181, 14182, 14183, 14184
O2 + 2 H+ + 3-Hydroxybenzoate + Donor-H2 <=> H2O + 2,3-Dihydroxybenzoate + Sulfur-Acceptors
  14193, rxn48889; Rhea 14193, 14194, 14195, 14196; not balanced as written (CI:-2)
H2O + trdox + L-methionyl-[protein] <=> thioredoxin-dithiol + L-methionyl-(S)-S-oxide-[protein]
  14217, rxn48890; Rhea 14217, 14218, 14219, 14220; not balanced as written (CPDFORMERROR)
5-Methyltetrahydrofolate + 2 oxidized [2Fe-2S]-[ferredoxin] <=> 2 H+ + 5-10-Methylenetetrahydrofolate + 2 reduced [2Fe-2S]-[ferredoxin]
  14229, rxn48891; Rhea 14229, 14230, 14231, 14232; not balanced as written (CPDFORMERROR)
2-Acyl-sn-glycerol 3-phosphate + an acyl-CoA <=> CoA + a 1,2-diacyl-sn-glycero-3-phosphate
  14233, rxn48892; Rhea 14233, 14234, 14235, 14236
O2 + 10-deoxysarpagine + reduced [NADPH--hemoprotein reductase] <=> H2O + H+ + sarpagine + oxidized [NADPH--hemoprotein reductase]
  14237, rxn48893; Rhea 14237, 14238, 14239, 14240; not balanced as written (CPDFORMERROR)
beta-D-Galactosyl-1,4-N-acetyl-D-glucosaminyl-glycoprotein + GDP-beta-L-fucose <=> GDP + H+ + a beta-D-galactosyl-(1->4)-[alpha-L-fucosyl-(1->3)]-N-acetyl-beta-D-glucosaminyl derivative
  14257, rxn48894; Rhea 14257, 14258, 14259, 14260
Gluconolactone + Sinapoyl-CoA <=> CoA + 6-O-[(E)-sinapoyl]-D-glucono-1,5-lactone
  14261, rxn48895; Rhea 14261, 14262, 14263, 14264
NADPH + H+ + 2 a_quinone <=> NADP + 2 a 1,4-benzosemiquinone
  14269, rxn48896; Rhea 14269, 14270, 14271, 14272
H2O + Spermidine + Sulfur-Acceptors <=> 2 H+ + 4-Aminobutanal + 1,3-Propanediamine + Donor-H2
  14273, rxn48897; Rhea 14273, 14274, 14275, 14276; not balanced as written (CI:2)
H2O + Sulfite + 2 Fe(III)-[cytochrome c] <=> Sulfate + 2 H+ + 2 Fe(II)-[cytochrome c]
  14281, rxn48898; Rhea 14281, 14282, 14283, 14284; not balanced as written (CPDFORMERROR)
H2O + Cerebroside <=> Galactose + an N-acylsphing-4-enine
  14297, rxn48899; Rhea 14297, 14298, 14299, 14300
D-Glucosaminylphosphatidylinositol <=> 6-(alpha-D-Glucosaminyl)-1D-myo-inositol 1,2-cyclic phosphate + a 1,2-diacyl-sn-glycerol
  14333, rxn48900; Rhea 14333, 14334, 14335, 14336